Automatic matches of the figure's words to Homo sapiens gene names (unchecked): CER1, WIF1, APC, MYC, JUN, MMP7
Automatic matches of the figure's words to Mus musculus gene names (unchecked): Cer1, Wif1, Apc, Myc, Jun, Mmp7

Caption: Wnt canonical signaling pathway. A. When the wnt signaling pathway is not active, β-catenin is bound to the degradation complex composed by APC, axin, and the serine/theronine kinases CK1 and GSK3. The main role of the degradation complex is to phosphorylate β-catenin leading to its degradation by means of the proteasome-ubiquitin pathway. There are several negative regulators that operate at the receptor-ligand level; such as, Cer1, DKK, WIF1 and sFRP, whose function is to modulate positive signals induced by Wnts. B. The contact of wnt with its receptors leads to the stabilization of β-catenin and its accumulation in cytoplasm and nucleus. β-catenin displaces the transcriptional repressor groucho from the LEF/TCF complex, leading to the activation of target genes, such as c-myc and cyclinD1, which are involved in cell proliferation and cell cycle progression.
Paper: Second hit in cervical carcinogenesis process: involvement of wnt/beta catenin pathway. Carlos Perez-Plasencia, et al. Int Arch Med. 2008;1:10-10. PMC2491599, F2
Pathway figure: Wnt canonical signaling pathway
